Candidate Homo sapiens genes, from OCR of the figure and alias matching: SHC1, SOS1, JAK2, JAK3, GRB2, TYK2, STAT3, PTPN11, TRAF6, STAT1, IL10, IL18, MKKS

Caption: Enhanced high-level diagram (EHLD) for signaling by interleukins. EHLDs use familiar and consistent graphic elements that identify the regions of the graphic that are links to subpathways, which represent full molecular details. In this example interleukins are represented as circles, and interleukin receptors or families are represented as pairs or trios of rods with cupped ends. Further icons provide a minimal and generalized representation of signaling. The EHLD design incorporates labels as part of the selectable region for users who are not able to interpret the iconography. The figure has been copied under CC-BY with permission from Reactome. An interactive version with links to detailed subpathway representations is accessible at http://reactome.org/PathwayBrowser/#/R-HSA-449147.
Paper: Interleukins and their signaling pathways in the Reactome biological pathway database. Steve Jupe, et al. J Allergy Clin Immunol. 2018 Apr;141(4):1411-1416. PMC5927619, F1
Pathway figure: Enhanced high-level diagram (EHLD) for signaling by interleukins
